Fluvastatin
Homo sapiens, Comparative Toxicogenomics Database, MeSH D000077340

Fluvastatin results in increased expression of protein:
- CAT, NOS2, SOD2 (PMID 24964743)
- PROCR, TFPI (PMID 16142594)
- APOE (PMID 8017468)

Fluvastatin results in decreased expression of mRNA:
- DDB2, MMP2, MMP9, TFRC (PMID 24964743)
- F3 (PMID 9081680)

Fluvastatin results in decreased activity of protein:
- ABCB11 (PMID 20829430)
- CYP3A4 (PMID 16029222)
- HMGCR (PMID 8593127)
- SLC15A1 (PMID 15846457)

Fluvastatin results in increased activity of protein:
- NR1I2, NR1I3 (PMID 15802384)
- CASP8 (PMID 24964743)
- LDLR (PMID 8593127)

Fluvastatin results in decreased expression of protein:
- DDB2, TFRC (PMID 24964743)
- F3 (PMID 9081680)
- MCL1 (PMID 16996129)

Fluvastatin results in increased expression of mRNA:
- NOS2, SOD2 (PMID 24964743)
- CYP2B6 (PMID 15802384)

Fluvastatin affects the expression of mRNA:
- HLA-DQA1 (PMID 25811541)

Fluvastatin results in decreased farnesylation of protein:
- LMNA (PMID 16996129)

Fluvastatin results in decreased prenylation of protein:
- RAP1A (PMID 16996129)

Fluvastatin results in decreased phosphorylation of protein:
- RB1 (PMID 16996129)

Interactions in context:
- [ABCA1 gene SNP co-treated with CETP gene SNP co-treated with LIPC gene SNP co-treated with LPL gene SNP] affects the susceptibility to Fluvastatin (PMID 19773416)
- [APOB gene SNP co-treated with APOE gene SNP co-treated with HMGCR gene SNP co-treated with LDLR gene SNP co-treated with PCSK9 gene SNP co-treated with ABCA1 gene SNP co-treated with CETP gene SNP co-treated with LIPC gene SNP co-treated with LPL gene SNP] affects the susceptibility to Fluvastatin (PMID 19773416)
- Fluvastatin inhibits the reaction [ABCB11 protein affects the import of Taurocholic Acid] (PMID 15901796)
- ABCC2 protein binds to and results in increased uptake of Fluvastatin analog (PMID 23562342)
- Fluvastatin analog inhibits the reaction [ABCC2 protein binds to and results in increased uptake of 5(6)-carboxy-2',7'-dichlorofluorescein] (PMID 23562342)
- Fluvastatin promotes the reaction [[Valsartan co-treated with benazepril] results in decreased expression of APOB protein] (PMID 20671225)
- [Zoledronic Acid co-treated with Fluvastatin] results in increased expression of ARHGAP29 mRNA (PMID 16996129)
- [Zoledronic Acid co-treated with Fluvastatin] results in increased expression of ARHGEF12 mRNA (PMID 16996129)
- [Zoledronic Acid co-treated with Fluvastatin] results in increased expression of ARHGEF3 mRNA (PMID 16996129)
- [Zoledronic Acid co-treated with Fluvastatin] results in increased expression of BCAP29 mRNA (PMID 16996129)
- [Zoledronic Acid co-treated with Fluvastatin] results in increased expression of BCL2L11 mRNA (PMID 16996129)
- [Zoledronic Acid co-treated with Fluvastatin] results in increased expression of BHLHE40 mRNA (PMID 16996129)
- [Zoledronic Acid co-treated with Fluvastatin] results in increased expression of BUB1 mRNA (PMID 16996129)
- [Zoledronic Acid co-treated with Fluvastatin] results in increased expression of CASP1 mRNA (PMID 16996129)
- Fluvastatin results in increased cleavage of and results in increased activity of CASP3 protein (PMID 24964743)
- Mevalonic Acid inhibits the reaction [Fluvastatin results in increased cleavage of and results in increased activity of CASP3 protein] (PMID 24964743)
- Mevalonic Acid inhibits the reaction [Fluvastatin results in increased activity of CASP8 protein] (PMID 24964743)
- [Zoledronic Acid co-treated with Fluvastatin] results in increased expression of CDK2AP2 mRNA (PMID 16996129)
- [Zoledronic Acid co-treated with Fluvastatin] results in increased expression of CKS2 mRNA (PMID 16996129)
- Fluvastatin inhibits the reaction [CYP2C9 protein affects the metabolism of Diclofenac] (PMID 16081671)
- [Fluvastatin co-treated with NR1I2 protein] results in increased expression of CYP3A4 mRNA (PMID 24204015)
- Fluvastatin inhibits the reaction [CYP3A4 protein affects the metabolism of Midazolam] (PMID 16029222)
- [Fluvastatin results in decreased expression of DDB2] which results in increased expression of SOD2 mRNA (PMID 24964743)
- Mevalonic Acid inhibits the reaction [Fluvastatin results in decreased expression of DDB2 mRNA] (PMID 24964743)
- Mevalonic Acid inhibits the reaction [Fluvastatin results in decreased expression of DDB2 protein] (PMID 24964743)
- [Zoledronic Acid co-treated with Fluvastatin] results in increased expression of EMP3 mRNA (PMID 16996129)
- [Zoledronic Acid co-treated with Fluvastatin] results in increased expression of ERCC5 mRNA (PMID 16996129)
- [Zoledronic Acid co-treated with Fluvastatin] results in increased expression of ERG mRNA (PMID 16996129)
- Fluvastatin inhibits the reaction [Lipopolysaccharides promotes the reaction [[REL protein binds to RELA protein] which binds to F3 promoter]] (PMID 9081680)
- geranylgeraniol inhibits the reaction [Fluvastatin results in decreased expression of F3 protein] (PMID 9081680)
- Mevalonic Acid inhibits the reaction [Fluvastatin results in decreased expression of F3 mRNA] (PMID 9081680)
- Mevalonic Acid inhibits the reaction [Fluvastatin results in decreased expression of F3 protein] (PMID 9081680)
- [Zoledronic Acid co-treated with Fluvastatin] results in increased expression of FDFT1 mRNA (PMID 16996129)
- [Zoledronic Acid co-treated with Fluvastatin] results in increased expression of FNTA mRNA (PMID 16996129)
- [Fluvastatin co-treated with NR1I2 protein] results in increased expression of G6PC1 mRNA (PMID 24204015)
- [Zoledronic Acid co-treated with Fluvastatin] results in increased expression of GADD45B mRNA (PMID 16996129)
- [Zoledronic Acid co-treated with Fluvastatin] results in increased expression of IGF1 mRNA (PMID 16996129)
- [Zoledronic Acid co-treated with Fluvastatin] results in increased expression of IGFBP5 mRNA (PMID 16996129)
- [Zoledronic Acid co-treated with Fluvastatin] results in increased expression of IL10RA mRNA (PMID 16996129)
- [Zoledronic Acid co-treated with Fluvastatin] results in increased expression of IL2RG mRNA (PMID 16996129)
- [Zoledronic Acid co-treated with Fluvastatin] results in increased expression of KAT2B mRNA (PMID 16996129)
- Fluvastatin promotes the reaction [Cholesterol, LDL binds to LDLR protein] (PMID 10395027)
- Fluvastatin promotes the reaction [Indomethacin promotes the reaction [Cholesterol, LDL binds to LDLR protein]] (PMID 10395027)
- [Zoledronic Acid co-treated with Fluvastatin] results in increased expression of LZTS1 mRNA (PMID 16996129)
- [Zoledronic Acid co-treated with Fluvastatin] results in increased expression of MED23 mRNA (PMID 16996129)
- Amitrole inhibits the reaction [Fluvastatin results in decreased expression of MMP2 mRNA] (PMID 24964743)
- Amitrole inhibits the reaction [Fluvastatin results in decreased expression of MMP9 mRNA] (PMID 24964743)
- [Zoledronic Acid co-treated with Fluvastatin] results in increased expression of MPHOSPH8 mRNA (PMID 16996129)
- [Zoledronic Acid co-treated with Fluvastatin] results in increased expression of NDC80 mRNA (PMID 16996129)
- [Fluvastatin results in increased expression of NOS2] which results in increased abundance of Nitric Oxide (PMID 24964743)
- [[Fluvastatin results in increased expression of NOS2] which results in increased abundance of Nitric Oxide] which results in decreased expression of TFRC (PMID 24964743)
- Mevalonic Acid inhibits the reaction [Fluvastatin results in increased expression of NOS2 protein] (PMID 24964743)
- [N-(3-(aminomethyl)benzyl)acetamidine results in decreased activity of NOS2 protein] inhibits the reaction [Fluvastatin results in increased abundance of Nitric Oxide] (PMID 24964743)
- [Fluvastatin co-treated with NR1I2 protein] results in increased expression of SGK2 mRNA (PMID 24204015)
- [Zoledronic Acid co-treated with Fluvastatin] results in increased expression of OPTN mRNA (PMID 16996129)
- [Zoledronic Acid co-treated with Fluvastatin] results in increased expression of PALS1 mRNA (PMID 16996129)
- [Zoledronic Acid co-treated with Fluvastatin] results in increased expression of PAPPA2 mRNA (PMID 16996129)
- Fluvastatin promotes the reaction [Bezafibrate results in increased activity of [PPARA protein binds to RXRA protein]] (PMID 11779144)
- [Zoledronic Acid co-treated with Fluvastatin] results in increased expression of PPP1R15A mRNA (PMID 16996129)
- [Zoledronic Acid co-treated with Fluvastatin] results in increased expression of PRDX3 mRNA (PMID 16996129)
- [Zoledronic Acid co-treated with Fluvastatin] results in increased expression of RAB27B mRNA (PMID 16996129)
- [Zoledronic Acid co-treated with Fluvastatin] results in increased expression of RAB32 mRNA (PMID 16996129)
- [Zoledronic Acid co-treated with Fluvastatin] results in increased expression of RAB5B mRNA (PMID 16996129)
- [Zoledronic Acid co-treated with Fluvastatin] results in increased expression of RABGAP1L mRNA (PMID 16996129)
- [Zoledronic Acid co-treated with Fluvastatin] results in increased expression of RGS11 mRNA (PMID 16996129)
- [Zoledronic Acid co-treated with Fluvastatin] results in increased expression of RHOB mRNA (PMID 16996129)
- [Zoledronic Acid co-treated with Fluvastatin] results in increased expression of RIMS2 mRNA (PMID 16996129)
- [Zoledronic Acid co-treated with Fluvastatin] results in increased expression of RIN2 mRNA (PMID 16996129)
- [biochanin A results in decreased activity of SLCO1B1 protein] which results in decreased uptake of Fluvastatin (PMID 32259555)
- [hispidulin results in decreased activity of SLCO1B1 protein] which results in decreased uptake of Fluvastatin (PMID 32259555)
- [isoliquiritigenin results in decreased activity of SLCO1B1 protein] which results in decreased uptake of Fluvastatin (PMID 32259555)
- [kaempferol results in decreased activity of SLCO1B1 protein] which results in decreased uptake of Fluvastatin (PMID 32259555)
- [licochalcone A results in decreased activity of SLCO1B1 protein] which results in decreased uptake of Fluvastatin (PMID 32259555)
- [Luteolin results in decreased activity of SLCO1B1 protein] which results in decreased uptake of Fluvastatin (PMID 32259555)
- Rifampin inhibits the reaction [SLCO1B1 protein results in increased uptake of and results in increased susceptibility to Fluvastatin] (PMID 23564645)
- [Rifampin results in decreased activity of SLCO1B1 protein] which results in decreased uptake of Fluvastatin (PMID 32259555)
- [sinensetin results in decreased activity of SLCO1B1 protein] which results in decreased uptake of Fluvastatin (PMID 32259555)
- SLCO1B1 protein affects the import of Fluvastatin (PMID 16046661)
- SLCO1B1 protein results in increased uptake of and results in increased susceptibility to Fluvastatin (PMID 23564645)
- SLCO1B1 protein results in increased uptake of Fluvastatin (PMID 32259555)
- SLCO1B3 protein affects the import of Fluvastatin (PMID 16046661)
- SLCO2B1 protein affects the import of Fluvastatin (PMID 16046661)
- Mevalonic Acid inhibits the reaction [Fluvastatin results in increased expression of SOD2 protein] (PMID 24964743)
- [Zoledronic Acid co-treated with Fluvastatin] results in increased expression of SOS2 mRNA (PMID 16996129)
- [Zoledronic Acid co-treated with Fluvastatin] results in increased expression of SPIN2A mRNA (PMID 16996129)
- [Zoledronic Acid co-treated with Fluvastatin] results in increased expression of STK17A mRNA (PMID 16996129)
- Amitrole inhibits the reaction [Fluvastatin results in decreased expression of TFRC protein] (PMID 24964743)
- [Fluvastatin results in decreased expression of TFRC protein] which results in decreased uptake of Iron (PMID 24964743)
- Mevalonic Acid inhibits the reaction [Fluvastatin results in decreased expression of TFRC mRNA] (PMID 24964743)
- Mevalonic Acid inhibits the reaction [Fluvastatin results in decreased expression of TFRC protein] (PMID 24964743)
- N-(3-(aminomethyl)benzyl)acetamidine inhibits the reaction [Fluvastatin results in decreased expression of TFRC protein] (PMID 24964743)
- [Zoledronic Acid co-treated with Fluvastatin] results in increased expression of TNFRSF10A mRNA (PMID 16996129)
- [Zoledronic Acid co-treated with Fluvastatin] results in increased expression of TP53INP1 mRNA (PMID 16996129)
- [Zoledronic Acid co-treated with Fluvastatin] results in increased expression of WNT11 mRNA (PMID 16996129)

Effects on cell and tissue processes:
- Fluvastatin results in increased apoptotic process, in Brain, Cell Line, Tumor (PMID 36171180)
- geranylgeraniol inhibits the reaction [Fluvastatin results in increased apoptotic process], in Brain, Cell Line, Tumor (PMID 36171180)
- HRAS protein modified form inhibits the reaction [Fluvastatin results in increased apoptotic process], in Brain, Cell Line, Tumor (PMID 36171180)
- Mevalonic Acid inhibits the reaction [Fluvastatin results in increased apoptotic process], in Brain, Cell Line, Tumor (PMID 36171180)
- Fluvastatin results in decreased cell cycle, in Mammary Glands, Human, Cell Line, Tumor (PMID 18608208)
- Fluvastatin results in increased cell death, in Thorax, Cell Line, Tumor (PMID 24518598)
- Fluvastatin results in increased cell death, in Lung, Cell Line, Tumor (PMID 24518598)
- Fluvastatin results in increased cell death, in Larynx, Cell Line, Tumor (PMID 24518598)
- Fluvastatin results in decreased cell growth, in Brain, Cell Line, Tumor (PMID 36171180)
- Temozolomide promotes the reaction [Fluvastatin results in decreased cell growth], in Brain, Cell Line, Tumor (PMID 36171180)
- Fluvastatin results in decreased cell population proliferation, in Mammary Glands, Human, Cell Line, Tumor (PMID 18608208)
- Fluvastatin results in decreased cell population proliferation, in Endothelial Cells (PMID 15160275)
- Fluvastatin results in decreased cell population proliferation, in Brain, Cell Line, Tumor (PMID 36171180)
- geranylgeraniol inhibits the reaction [Fluvastatin results in decreased cell population proliferation], in Brain, Cell Line, Tumor (PMID 36171180)
- HRAS protein modified form inhibits the reaction [Fluvastatin results in decreased cell population proliferation], in Brain, Cell Line, Tumor (PMID 36171180)
- Mevalonic Acid inhibits the reaction [Fluvastatin results in decreased cell population proliferation], in Brain, Cell Line, Tumor (PMID 36171180)
- Fluvastatin results in increased DNA catabolic process, endonucleolytic, in Brain, Cell Line, Tumor (PMID 36171180)
- Irinotecan promotes the reaction [Fluvastatin results in increased DNA catabolic process, endonucleolytic], in Brain, Cell Line, Tumor (PMID 36171180)
- Temozolomide promotes the reaction [Fluvastatin results in increased DNA catabolic process, endonucleolytic], in Brain, Cell Line, Tumor (PMID 36171180)
- Fluvastatin results in decreased GTPase activity, in Brain, Cell Line, Tumor (PMID 36171180)
- geranylgeraniol inhibits the reaction [Fluvastatin results in decreased GTPase activity], in Brain, Cell Line, Tumor (PMID 36171180)
- HRAS protein modified form inhibits the reaction [Fluvastatin results in decreased GTPase activity], in Brain, Cell Line, Tumor (PMID 36171180)
- Mevalonic Acid inhibits the reaction [Fluvastatin results in decreased GTPase activity], in Brain, Cell Line, Tumor (PMID 36171180)
- Fluvastatin promotes the reaction [sepiapterin results in decreased iron ion transport], in Breast, Cell Line, Tumor (PMID 24964743)
- Fluvastatin results in decreased iron ion transport, in Breast, Cell Line, Tumor (PMID 24964743)
- Mevalonic Acid inhibits the reaction [Fluvastatin results in decreased iron ion transport], in Breast, Cell Line, Tumor (PMID 24964743)
- N-(3-(aminomethyl)benzyl)acetamidine inhibits the reaction [Fluvastatin results in decreased iron ion transport], in Breast, Cell Line, Tumor (PMID 24964743)
- [Niclosamide co-treated with Fluvastatin co-treated with Lovastatin] results in increased negative regulation of response to wounding, in Colon, Cell Line, Tumor (PMID 36008464)
- Fluvastatin results in increased positive regulation of apoptotic process, in Breast, Cell Line, Tumor (PMID 24964743)
- Mevalonic Acid inhibits the reaction [Fluvastatin results in increased positive regulation of apoptotic process], in Breast, Cell Line, Tumor (PMID 24964743)
- Fluvastatin results in increased positive regulation of cell death, in Liver, Cell Line, Tumor (PMID 25578243)
- Fluvastatin results in increased positive regulation of cell death, in Myoblasts, Skeletal, Cell Line, Tumor (PMID 25578243)
- Fluvastatin results in decreased protein prenylation, in Brain, Cell Line, Tumor (PMID 36171180)
- Fluvastatin results in decreased regulation of mitochondrial membrane potential, in Mammary Glands, Human, Cell Line, Tumor (PMID 18608208)
- Acetylcysteine inhibits the reaction [Fluvastatin results in increased response to oxidative stress], in Mammary Glands, Human, Cell Line, Tumor (PMID 18608208)
- Fluvastatin results in increased response to oxidative stress, in Mammary Glands, Human, Cell Line, Tumor (PMID 18608208)
